SynGO synapse annotation of GRIK4
GO-CAM causal activity model. Organism: Homo sapiens.
Rationale: KA1 (kainate) receptor. rule: NAS_MFCC-BP rationale: Protein has ligand-gated ion channel receptor activity and is localized in the presynaptic membrane (shown with high-resolution technique). The inference to term ligand-gated ion channel activity involved in regulation of presynaptic membrane potential (GO:0099507) is trivial and non-controversial. Pinf_CC: [Q8BMF5] SyNGO ID 1120 (PMID:12954862, EM). Experimental description: For these experiments, the GluK4 plasmid from the Heinemann laboratory was subcloned into the pCIneo vector (Promega Corporation, Madison, WI, USA) for use in mammalian cells. 29/6/2018 Pim - I have selected 'human' as the species of the expressed protein. The leader of the lab that contributed the cDNA (Heinemann SF) passed away several years ago.

Annotated activities:
1. ligand-gated monoatomic ion channel activity involved in regulation of presynaptic membrane potential, enabled by GRIK4 [PMID 20026616]

Gene products: GRIK4